MNXR186097: homocysteine S-methyltransferase

Reaction: L-homocysteine + S-adenosyl-L-methionine = L-methionine
Not balanced or not checked.
Compounds:
- L-homocysteine (MNXM123; chebi:58199), C4H9NO2S, charge 0, SMILES [NH3+][C@@H](CCS)C(=O)[O-]
- S-adenosyl-L-methionine (MNXM1363767; chebi:59789), C15H23N6O5S, charge 1, SMILES C[S+](CC[C@H]([NH3+])C(=O)[O-])C[C@H]1O[C@@H](N2C=NC3=C2N=CN=C3N)[C@H](O)[C@@H]1O
- L-methionine (MNXM738804; chebi:57844), C5H11NO2S, charge 0, SMILES CSCC[C@H]([NH3+])C(=O)[O-]
EC numbers: 2.1.1.10 (homocysteine S-methyltransferase)

The same reaction in each source database:
- ModelSEED rxn45088: S-Adenosyl-L-methionine + Homocysteine = L-Methionine + H+
